# TRPA1
Organism: Homo sapiens
Identifier: O75762
Protein name: Transient receptor potential cation channel subfamily A member 1

Regulation collected from pathway and interaction resources:
1. PRKACA (cAMP-dependent protein kinase catalytic subunit alpha) acts on TRPA1 [PhosphoSite; PMID 28076424]
2. Signalling regulators without a cited paper, each activates TRPA1: PRKCE [KEGG]
3. FOXP3 (Forkhead box protein P3) regulates transcription of TRPA1 [HTRIdb; PMID 20554955]
4. 880 acts on TRPA1 [Guide2Pharma; PMID 22133672, 22701540, 22740698]
5. Phosphorylation at Ser86 by PRKACA [PhosphoSite]
6. Phosphorylation at Ser317 by PRKACA [PhosphoSite]
7. Phosphorylation at Ser428 by PRKACA [PhosphoSite]
8. Phosphorylation at Ser972 by PRKACA [PhosphoSite]
9. Binding partners, no direction known: CYLD [InnateDB, TRIP; PMID 16500080]; TRPA1 [DIP, HINT; PMID 25855297, 31866091, 32641835, 33152265, 33620419, 33749283]

Intercellular roles and location: intracellular, ion channel, peripheral, plasma membrane, receptor, transmembrane, transporter